Other Amino Acid Degradation

ModelSEED biochemistry holds 46 reactions in this class.

Broader classes: Amino Acid Degradation; Degradation/Utilization/Assimilation

Narrower classes: β-Alanine Degradation; D-Amino Acid Degradation; hydroxy-L-proline Degradation

Pathways whose reactions all fall in this class (12):
- β-alanine betaine biosynthesis (3 reactions)
- β-alanine degradation I (2 reactions)
- β-alanine degradation II (2 reactions)
- D-arginine degradation (4 reactions)
- D-serine degradation (3 reactions)
- D-serine metabolism (4 reactions)
- L-citrulline degradation (3 reactions)
- L-dopa degradation (4 reactions)
- L-ornithine degradation II (Stickland reaction) (14 reactions)
- trans-3-hydroxy-L-proline degradation (1 reactions)
- trans-4-hydroxy-L-proline degradation I (5 reactions)
- trans-4-hydroxy-L-proline degradation II (5 reactions)